Differences in the host protease-dependent invasion mechanisms of influenza virus and SARS-CoV-2
Host proteases: key regulators in viral infection and therapeutic targeting. Qiongrong Xia, et al. Front Immunol. 2025;16(NA). PMC12488699, F2

Differences in the host protease-dependent invasion mechanisms of influenza virus and SARS-CoV-2. (A) Influenza virus invades via the endosome-dependent pathway: Host proteases (e.g., TMPRSS2, cathepsins) cleave the HA, exposing the fusion peptide, which mediates the fusion of the viral envelope with the endosomal membrane in the acidic endosomal environment. (B) SARS-CoV-2 employs a dual-pathway strategy: On the plasma membrane surface, furin, TMPRSS2/13, and FXa cleave the S1/S2 or S2’ sites of the spike protein (S), directly triggering immediate fusion between the viral envelope and the host cell membrane; In the endosomal pathway, CTSL/B cleave the S protein, driving fusion between the viral envelope and the endosomal membrane

Candidate Homo sapiens genes, from OCR of the figure and alias matching: KLK5, TMPRSS4, TMPRSS13, TMPRSS2, TMPRSS11A, ADAM17, FURIN, ACE2, CTSL, CTSB
